RHEA:63544: kinetensin + H2O = kinetensin-(1-8) + L-leucine

Left side:
- kinetensin [kinetensin(2+)]: CHEBI:147364; formula C56H87N17O11, charge 2; SMILES CC[C@H](C)[C@H]([NH3+])C(=O)N[C@@H](C)C(=O)N[C@@H](CCCNC(N)=[NH2+])C(=O)N[C@@H](CCCNC(N)=[NH2+])C(=O)N[C@@H](Cc1cnc[nH]1)C(=O)N1CCC[C@H]1C(=O)N[C@@H](Cc1ccc(O)cc1)C(=O)N[C@@H](Cc1ccccc1)C(=O)N[C@@H](CC(C)C)C(=O)[O-]
- H2O [water]: CHEBI:15377; formula H2O, charge 0; SMILES O
Right side:
- kinetensin-(1-8) [kinetensin (1-8)(2+)]: CHEBI:147365; formula C50H76N16O10, charge 2; SMILES CC[C@H](C)[C@H]([NH3+])C(=O)N[C@@H](C)C(=O)N[C@@H](CCCNC(N)=[NH2+])C(=O)N[C@@H](CCCNC(N)=[NH2+])C(=O)N[C@@H](Cc1cnc[nH]1)C(=O)N1CCC[C@H]1C(=O)N[C@@H](Cc1ccc(O)cc1)C(=O)N[C@@H](Cc1ccccc1)C(=O)[O-]
- L-leucine [L-leucine zwitterion]: CHEBI:57427; formula C6H13NO2, charge 0; SMILES CC(C)C[C@H]([NH3+])C(=O)[O-]
Reaction SMILES (left to right): CC[C@H](C)[C@H]([NH3+])C(=O)N[C@@H](C)C(=O)N[C@@H](CCCNC(N)=[NH2+])C(=O)N[C@@H](CCCNC(N)=[NH2+])C(=O)N[C@@H](CC1=CN=CN1)C(=O)N1CCC[C@H]1C(=O)N[C@@H](CC1=CC=C(O)C=C1)C(=O)N[C@@H](CC1=CC=CC=C1)C(=O)N[C@@H](CC(C)C)C(=O)[O-].[H]O[H]>>CC[C@H](C)[C@H]([NH3+])C(=O)N[C@@H](C)C(=O)N[C@@H](CCCNC(N)=[NH2+])C(=O)N[C@@H](CCCNC(N)=[NH2+])C(=O)N[C@@H](CC1=CN=CN1)C(=O)N1CCC[C@H]1C(=O)N[C@@H](CC1=CC=C(O)C=C1)C(=O)N[C@@H](CC1=CC=CC=C1)C(=O)[O-].CC(C)C[C@H]([NH3+])C(=O)[O-]
Status: approved, chemically balanced.

Enzymes curated in Swiss-Prot (6 proteins, 6 organisms):
- Homo sapiens (Human): ACE2, Angiotensin-converting enzyme 2 (Q9BYF1; physiological direction left-to-right; experimental; PMID:10969042)
- Bos taurus (Bovine): ACE2, Angiotensin-converting enzyme 2 (Q58DD0; physiological direction left-to-right; by similarity)
- Felis catus (Cat) (Felis silvestris catus): ACE2, Angiotensin-converting enzyme 2 (Q56H28; physiological direction left-to-right; by similarity)
- Mus musculus (Mouse): Ace2, Angiotensin-converting enzyme 2 (Q8R0I0; physiological direction left-to-right; by similarity)
- Pongo abelii (Sumatran orangutan) (Pongo pygmaeus abelii): ACE2, Angiotensin-converting enzyme 2 (Q5RFN1; physiological direction left-to-right; by similarity)
- Rattus norvegicus (Rat): Ace2, Angiotensin-converting enzyme 2 (Q5EGZ1; physiological direction left-to-right; by similarity)

Literature: PMID:10969042
